OptFlux repository model iBif452: Unassigned
Organism: an organism that the file does not name
1 reaction and 1 gene.

1. hydrogen peroxide reductase (thioredoxin), EC 1.11.1.15, 1.11.1.16
   Reduced thioredoxin_XH2 + Hydrogen peroxide_H2O2 → 2 H2O_H2O + Oxidized thioredoxin_X  (cytosol)
   Genes: BIFADO_01915